SLC15A4 (Homo sapiens): relations recorded in Recon X
Pathway Commons derived these pairs by rule from the database's reactions. Any PMIDs belong to those reactions, and may not test the pair.

SLC15A4 catalyses a step that precedes the step catalysed by CNDP1 [PMID 4026801, 12905028, 16289537, 17681807]; FAM227B [PMID 448355, 487087, 12905028, 16289537, 17681807]; GALK1 [PMID 448355, 487087, 12905028, 16289537, 17681807]; HAL [PMID 8530107, 12905028, 16289537, 17681807]; HDC [PMID 12905028, 14466899, 16289537, 17681807]; SLC38A3 [PMID 10823827, 12845534, 12905028, 16289537, 17681807, 18195088]; SLC38A5 [PMID 10823827, 12845534, 12905028, 16289537, 17681807, 18195088]; SLC7A1 [PMID 12506130, 12905028, 14770310, 16289537, 17494634, 17681807]; SLC7A5 [PMID 12905028, 14770309, 14770310, 16289537, 17681807]; SLC7A6 [PMID 12905028, 14770309, 14770310, 16289537, 17681807].
SLC15A4 controls transport of the chemical L-histidine [PMID 12905028, 16289537, 17681807]; carnosine [PMID 12905028, 16289537, 17681807].